EC 3.1.3.18: phosphoglycolate phosphatase

Reaction catalysed:
- 2-phosphoglycolate + H2O = glycolate + phosphate
Class: Hydrolases (EC 3.-.-.-) > Acting on ester bonds (EC 3.1.-.-) > Phosphoric monoester hydrolases (EC 3.1.3.-)
Rhea reactions: 2-phosphoglycolate + H2O = glycolate + phosphate (RHEA:14369)
Cofactors recorded on its proteins: Mg(2+) (104), chloride (16)
Pathways recorded on its proteins:
- Organic acid metabolism; glycolate biosynthesis; glycolate from 2-phosphoglycolate (61)

Swiss-Prot proteins (107 in 103 organisms):
- Aeropyrum pernix (strain ATCC 700893 / DSM 11879 / JCM 9820 / NBRC 100138 / K1): APE_0766 (Q9YE03)
- Agrobacterium fabrum (strain C58 / ATCC 33970) (Agrobacterium tumefaciens (strain C58)): gph (Q8UEY9)
- Aliivibrio fischeri (strain ATCC 700601 / ES114) (Vibrio fischeri): VF_2287 (Q5E2G4)
- Aquifex aeolicus (strain VF5): gph (O67359)
- Arabidopsis thaliana (Mouse-ear cress): PGLP1A (P0DKC3), PGLP1B (P0DKC4), PGLP2 (Q8GWU0)
- Archaeoglobus fulgidus (strain ATCC 49558 / DSM 4304 / JCM 9628 / NBRC 100126 / VC-16): AF_0444 (O29805)
- Bos taurus (Bovine): PGP (Q2T9S4)
- Caulobacter vibrioides (strain ATCC 19089 / CIP 103742 / CB 15) (Caulobacter crescentus): gph (Q9A5Z2)
- Cereibacter sphaeroides (Rhodobacter sphaeroides): cbbZ (P95650)
- Cereibacter sphaeroides (strain ATCC 17023 / DSM 158 / JCM 6121 / CCUG 31486 / LMG 2827 / NBRC 12203 / NCIMB 8253 / ATH 2.4.1.) (Rhodobacter sphaeroides): cbbZ (Q3IYC6)
- Cereibacter sphaeroides (strain ATCC 17025 / ATH 2.4.3) (Rhodobacter sphaeroides): cbbZ (A4WW31)
- Cereibacter sphaeroides (strain ATCC 17029 / ATH 2.4.9) (Rhodobacter sphaeroides): cbbZ (A3PNX3)
- Cereibacter sphaeroides (strain KD131 / KCTC 12085) (Rhodobacter sphaeroides): cbbZ (B9KQ02)
- Chromobacterium violaceum (strain ATCC 12472 / DSM 30191 / JCM 1249 / CCUG 213 / NBRC 12614 / NCIMB 9131 / NCTC 9757 / MK): CV_2180 (Q7NW10)
- Colwellia psychrerythraea (strain 34H / ATCC BAA-681) (Vibrio psychroerythus): CPS_0261 (Q48A85)
- Cupriavidus necator (strain ATCC 17699 / DSM 428 / KCTC 22496 / NCIMB 10442 / H16 / Stanier 337) (Ralstonia eutropha): cbbZC (P40852), cbbZP (P40853)
- Escherichia coli (strain K12): gph (P32662)
- Escherichia coli O157:H7: gph (P58422)
- Escherichia coli O6:H1 (strain CFT073 / ATCC 700928 / UPEC): c4155 (Q8FCW0)
- Gallus gallus (Chicken): PGP (Q5F4B1)
- Haemophilus influenzae (strain 86-028NP): NTHI0697 (Q4QMY0)
- Haemophilus influenzae (strain ATCC 51907 / DSM 11121 / KW20 / Rd): gph (P44755)
- Haloarcula marismortui (strain ATCC 43049 / DSM 3752 / JCM 8966 / VKM B-1809) (Halobacterium marismortui): rrnAC1620 (Q5V1R7)
- Halobacterium salinarum (strain ATCC 29341 / DSM 671 / R1): OE_2060R (B0R403)
- Halobacterium salinarum (strain ATCC 700922 / JCM 11081 / NRC-1) (Halobacterium halobium): VNG_0718C (Q9HRF9)
- Halorubrum lacusprofundi (strain ATCC 49239 / DSM 5036 / JCM 8891 / ACAM 34): Hlac_1119 (B9LMX5)
- Homo sapiens (Human): PGP (A6NDG6)
- Klebsiella aerogenes (Enterobacter aerogenes): gph (Q9EYY5)
- Mannheimia succiniciproducens (strain KCTC 0769BP / MBEL55E): MS2331 (Q65Q22)
- Mesorhizobium japonicum (strain LMG 29417 / CECT 9101 / MAFF 303099) (Mesorhizobium loti (strain MAFF 303099)): gph (Q98ML8)
- Metallosphaera sedula (strain ATCC 51363 / DSM 5348 / JCM 9185 / NBRC 15509 / TH2): Msed_2130 (A4YIL7)
- Methanobrevibacter smithii (strain ATCC 35061 / DSM 861 / OCM 144 / PS): Msm_0946 (A5ULS3)
- Methanococcoides burtonii (strain DSM 6242 / NBRC 107633 / OCM 468 / ACE-M): Mbur_2034 (Q12UG6)
- Methanoculleus marisnigri (strain ATCC 35101 / DSM 1498 / JR1): Memar_1919 (A3CWU5)
- Methanopyrus kandleri (strain AV19 / DSM 6324 / JCM 9639 / NBRC 100938): MK0203 (Q8TYT9)
- Methanosarcina acetivorans (strain ATCC 35395 / DSM 2834 / JCM 12185 / C2A): MA_3544 (Q8TK72)
- Methanosarcina mazei (strain ATCC BAA-159 / DSM 3647 / Goe1 / Go1 / JCM 11833 / OCM 88) (Methanosarcina frisia): MM_0456 (Q8PZN6)
- Methanospirillum hungatei JF-1 (strain ATCC 27890 / DSM 864 / NBRC 100397 / JF-1): Mhun_2939 (Q2FU45)
- Methanothermobacter thermautotrophicus (strain ATCC 29096 / DSM 1053 / JCM 10044 / NBRC 100330 / Delta H) (Methanobacterium thermoautotrophicum): MTH_1071 (O27143)
- Methanothrix thermoacetophila (strain DSM 6194 / JCM 14653 / NBRC 101360 / PT) (Methanosaeta thermophila): Mthe_0884 (A0B7J8)
- Mus musculus (Mouse): Pgp (Q8CHP8)
- Natronomonas pharaonis (strain ATCC 35678 / DSM 2160 / CIP 103997 / JCM 8858 / NBRC 14720 / NCIMB 2260 / Gabara) (Halobacterium pharaonis): NP_1738A (Q3ISC7)
- Neisseria gonorrhoeae (strain ATCC 700825 / FA 1090): NGO_1052 (Q5F7W4)
- Neisseria meningitidis serogroup A / serotype 4A (strain DSM 15465 / Z2491): gph (Q9JTP5)
- Nitrosococcus oceani (strain ATCC 19707 / BCRC 17464 / JCM 30415 / NCIMB 11848 / C-107): Noc_2493 (Q3J8A0)
- Nitrosopumilus maritimus (strain SCM1): Nmar_0685 (A9A492)
- Nitrosospira multiformis (strain ATCC 25196 / NCIMB 11849 / C 71): Nmul_A2370 (Q2Y6G2)
- Pasteurella multocida (strain Pm70): gph (Q9CKJ5)
- Pectobacterium atrosepticum (strain SCRI 1043 / ATCC BAA-672) (Erwinia carotovora subsp. atroseptica): ECA4088 (Q6CZR3)
- Photobacterium profundum (strain SS9): PBPRA0285 (Q6LVF1)
- Photorhabdus laumondii subsp. laumondii (strain DSM 15139 / CIP 105565 / TT01) (Photorhabdus luminescens subsp. laumondii): plu0085 (Q7NA60)
- Picrophilus torridus (strain ATCC 700027 / DSM 9790 / JCM 10055 / NBRC 100828 / KAW 2/3): PTO1425 (Q6KZ42)
- Plasmodium berghei (strain Anka): PGP (A0A509AU59)
- Plasmodium falciparum (isolate 3D7): PGP (Q8IBV0)
- Pseudomonas aeruginosa (strain ATCC 15692 / DSM 22644 / CIP 104116 / JCM 14847 / LMG 12228 / 1C / PRS 101 / PAO1): gph1 (Q9S586)
- Pseudomonas fluorescens (strain ATCC BAA-477 / NRRL B-23932 / Pf-5): PFL_5630 (Q4K4Z4)
- Pseudomonas fluorescens (strain Pf0-1): Pfl01_5119 (Q3K5U8)
- Pseudomonas putida (Arthrobacter siderocapsulatus): gph (P42509)
- Pseudomonas putida (strain ATCC 47054 / DSM 6125 / CFBP 8728 / NCIMB 11950 / KT2440): PP_0416 (Q88QS2)
- Pseudomonas savastanoi (Pseudomonas syringae pv. savastanoi): gph (P42510)
- Pseudomonas savastanoi pv. phaseolicola (strain 1448A / Race 6) (Pseudomonas syringae pv. phaseolicola (strain 1448A / Race 6)): PSPPH_0648 (Q48NS2)
- Pseudomonas syringae pv. syringae (strain B728a): Psyr_4610 (Q4ZMI2)
- Pseudomonas syringae pv. tomato (strain ATCC BAA-871 / DC3000): PSPTO_0567 (Q88A30)
- Psychrobacter arcticus (strain DSM 17307 / VKM B-2377 / 273-4): Psyc_2124 (Q4FPT7)
- Pyrobaculum aerophilum (strain ATCC 51768 / DSM 7523 / JCM 9630 / CIP 104966 / NBRC 100827 / IM2): PAE3495 (Q8ZT04)
- Pyrobaculum islandicum (strain DSM 4184 / JCM 9189 / GEO3): Pisl_0788 (A1RSN2)
- Pyrobaculum neutrophilum (strain DSM 2338 / JCM 9278 / NBRC 100436 / V24Sta) (Thermoproteus neutrophilus): Tneu_0866 (B1YDE0)
- Pyrococcus abyssi (strain GE5 / Orsay): PYRAB07350 (Q9V0Q4)
- Pyrococcus furiosus (strain ATCC 43587 / DSM 3638 / JCM 8422 / Vc1): PF1419 (Q8U111)
- Pyrococcus horikoshii (strain ATCC 700860 / DSM 12428 / JCM 9974 / NBRC 100139 / OT-3): PH1421 (O50129)
- Rattus norvegicus (Rat): Pgp (D3ZDK7)
- Rhodobacter capsulatus (Rhodopseudomonas capsulata): cbbZ (O33512)
- Rhodospirillum rubrum (strain ATCC 11170 / ATH 1.1.1 / DSM 467 / LMG 4362 / NCIMB 8255 / S1): cbbZ (Q2RPW9)
- Saccharolobus solfataricus (strain ATCC 35092 / DSM 1617 / JCM 11322 / P2) (Sulfolobus solfataricus): SSO0094 (P95967), SSO2157 (P95931)
- Saccharomyces cerevisiae (strain ATCC 204508 / S288c) (Baker's yeast): PHO13 (P19881)
- Salmonella choleraesuis (strain SC-B67): SCH_3414 (Q57IZ2)
- Salmonella paratyphi A (strain ATCC 9150 / SARB42): SPA3347 (Q5PLX6)
- Salmonella typhi: gph (Q8Z202)
- Salmonella typhimurium (strain LT2 / SGSC1412 / ATCC 700720): gph (Q8ZLK5)
- Schizosaccharomyces pombe (strain 972 / ATCC 24843) (Fission yeast): pho2 (Q00472)
- Shigella boydii serotype 4 (strain Sb227): SBO_3372 (Q31VP9)
- Shigella dysenteriae serotype 1 (strain Sd197): SDY_3694 (Q32AJ7)
- Shigella flexneri: SF3403 (Q83PX1)
- Shigella sonnei (strain Ss046): SSON_3516 (Q3YWN8)
- Staphylothermus marinus (strain ATCC 43588 / DSM 3639 / JCM 9404 / F1): Smar_1152 (A3DNN7)
- Sulfolobus acidocaldarius (strain ATCC 33909 / DSM 639 / JCM 8929 / NBRC 15157 / NCIMB 11770): Saci_1518 (Q4J8P4)
- Sulfurisphaera tokodaii (strain DSM 16993 / JCM 10545 / NBRC 100140 / 7) (Sulfolobus tokodaii): STK_21470 (Q96YM5)
- Synechococcus elongatus (strain ATCC 33912 / PCC 7942 / FACHB-805) (Anacystis nidulans R2): cbbZ (Q55039)
- Thermococcus kodakarensis (strain ATCC BAA-918 / JCM 12380 / KOD1) (Pyrococcus kodakaraensis (strain KOD1)): TK2301 (Q5JDB7)
- Thermococcus sibiricus (strain DSM 12597 / MM 739): TSIB_0439 (C6A1L0)
- Thermoplasma acidophilum (strain ATCC 25905 / DSM 1728 / JCM 9062 / NBRC 15155 / AMRC-C165): Ta0175 (Q9HLQ2)
- Thermoplasma volcanium (strain ATCC 51530 / DSM 4299 / JCM 9571 / NBRC 15438 / GSS1): TV0283 (Q97C22)
- Thiobacillus denitrificans (strain ATCC 25259 / T1): Tbd_2229 (Q3SGR5)
- Vibrio cholerae serotype O1 (strain ATCC 39315 / El Tor Inaba N16961): gph (Q9KNV6)
- Vibrio parahaemolyticus serotype O3:K6 (strain RIMD 2210633): gph (Q87L12)
- Vibrio vulnificus (strain CMCP6): gph (Q8DCT7)
- Vibrio vulnificus (strain YJ016): gph (Q7MH14)
- Xanthomonas campestris pv. campestris (strain 8004): XC_1847 (Q4UVL3)
- Xanthomonas campestris pv. campestris (strain ATCC 33913 / DSM 3586 / NCPPB 528 / LMG 568 / P 25): gph (Q8P8H3)
- Xylella fastidiosa (strain 9a5c): gph (Q9PAM6)
- Xylella fastidiosa (strain Temecula1 / ATCC 700964): gph (Q87BG6)
- Yersinia pestis: gph (Q8ZJF3)
- Yersinia pseudotuberculosis serotype I (strain IP32953): YPTB3745 (Q664M4)
